L-arginine biosynthesis in Cereibacter sphaeroides (strain ATCC 17029 / ATH 2.4.9) (Rhodobacter sphaeroides)

Class: Amino-acid biosynthesis

Sub-pathway: L-arginine from L-ornithine and carbamoyl phosphate
Step 1 of 3: Ornithine carbamoyltransferase, gene argF (Rsph17029_0719), UniProt A3PHL6, EC 2.1.3.3
  carbamoyl phosphate + L-ornithine = L-citrulline + phosphate + H(+) [RHEA:19513]
  Location: Cytoplasm
  Evidence for the pathway: by sequence model
Step 2 of 3: Argininosuccinate synthase, gene argG (Rsph17029_2873), UniProt A3PNQ9, EC 6.3.4.5
  L-citrulline + L-aspartate + ATP = 2-(N(omega)-L-arginino)succinate + AMP + diphosphate + H(+) [RHEA:10932]
  Location: Cytoplasm
  Evidence for the pathway: by sequence model
Step 3 of 3: Argininosuccinate lyase, gene argH (Rsph17029_2381), UniProt A3PMB7, EC 4.3.2.1
  2-(N(omega)-L-arginino)succinate = fumarate + L-arginine [RHEA:24020]
  Location: Cytoplasm
  Evidence for the pathway: by sequence model

Sub-pathway: N(2)-acetyl-L-ornithine from L-glutamate
Step 2 of 4: Acetylglutamate kinase, gene argB (Rsph17029_2729), UniProt A3PNB5, EC 2.7.2.8
  N-acetyl-L-glutamate + ATP = N-acetyl-L-glutamyl 5-phosphate + ADP [RHEA:14629]
  Location: Cytoplasm
  Function: Catalyzes the ATP-dependent phosphorylation of N-acetyl-L-glutamate.
  Evidence for the pathway: by sequence model
Step 3 of 4: N-acetyl-gamma-glutamyl-phosphate reductase, gene argC (Rsph17029_1592), UniProt A3PK36, EC 1.2.1.38
  N-acetyl-L-glutamate 5-semialdehyde + phosphate + NADP(+) = N-acetyl-L-glutamyl 5-phosphate + NADPH + H(+) [RHEA:21588]
  Location: Cytoplasm
  Function: Catalyzes the NADPH-dependent reduction of N-acetyl-5-glutamyl phosphate to yield N-acetyl-L-glutamate 5-semialdehyde.
  Evidence for the pathway: by sequence model
